Complex I intermediate-associated protein 30, mitochondrial (gene NDUFAF1, UniProt Q9Y375, HMDBP08886, locus 15q11.2-q21.3); also called NADH dehydrogenase [ubiquinone] 1 alpha subcomplex assembly factor 1

Organism: Homo sapiens
Type: enzyme
Location: Mitochondrion (Probable)
General function: Involved in unfolded protein binding
Specific function: Chaperone protein involved in the assembly of the mitochondrial NADH:ubiquinone oxidoreductase complex (complex I)
Domains: CIA30 (PF08547)

Associated metabolites:
NADH

References:
PMID 15489334, PMID 10810093, PMID 11935339